EC 4.2.1.33: 3-isopropylmalate dehydratase (part 2 of 2)

Reaction catalysed:
- (2R,3S)-3-isopropylmalate = (2S)-2-isopropylmalate
Other names: (2R,3S)-3-isopropylmalate hydro-lyase; 3-isopropylmalate hydro-lyase; alpha-IPM isomerase; isopropylmalate isomerase
Comments:
- Forms part of the leucine-biosynthesis pathway.
- Brings about the interconversion of the two isomers of isopropylmalate.
Class: Lyases (EC 4.-.-.-) > Carbon-oxygen lyases (EC 4.2.-.-) > Hydro-lyases (EC 4.2.1.-)
Rhea reactions: (2R,3S)-3-isopropylmalate = (2S)-2-isopropylmalate (RHEA:32287)
Cofactors recorded on its proteins: [4Fe-4S] cluster (561)
Pathways recorded on its proteins:
- Amino-acid biosynthesis; L-leucine biosynthesis; L-leucine from 3-methyl-2-oxobutanoate (1077)
- Amino-acid biosynthesis; L-isoleucine biosynthesis; 2-oxobutanoate from pyruvate (2)

- Methanopyrus kandleri (strain AV19 / DSM 6324 / JCM 9639 / NBRC 100938): leuC1 (Q8TVF2), leuC2 (Q8TW29), leuD1 (Q8TX94), leuD2 (Q8TW31)
- Methanoregula boonei (strain DSM 21154 / JCM 14090 / 6A8): leuC (A7IA28)
- Methanosarcina acetivorans (strain ATCC 35395 / DSM 2834 / JCM 12185 / C2A): leuC (Q8TQZ3), leuD (Q8TU71)
- Methanosarcina mazei (strain ATCC BAA-159 / DSM 3647 / Goe1 / Go1 / JCM 11833 / OCM 88) (Methanosarcina frisia): leuC (Q8PUG1), leuD (Q8PWT6)
- Methanothermobacter thermautotrophicus (strain ATCC 29096 / DSM 1053 / JCM 10044 / NBRC 100330 / Delta H) (Methanobacterium thermoautotrophicum): leuC (O27439), leuD (O27440)
- Methylibium petroleiphilum (strain ATCC BAA-1232 / LMG 22953 / PM1): leuD (A2SHT0)
- Methylobacillus flagellatus (strain ATCC 51484 / DSM 6875 / VKM B-1610 / KT): leuC (Q1H0L4), leuD (Q1H0L5)
- Methylobacterium radiotolerans (strain ATCC 27329 / DSM 1819 / JCM 2831 / NBRC 15690 / NCIMB 10815 / 0-1): leuC (B1LXK9), leuD (B1LZS5)
- Methylocella silvestris (strain DSM 15510 / CIP 108128 / LMG 27833 / NCIMB 13906 / BL2): leuC (B8EN95), leuD (B8ENI5)
- Methylococcus capsulatus (strain ATCC 33009 / NCIMB 11132 / Bath): leuC (Q606F2), leuD (Q606F3)
- Methylorubrum extorquens (strain ATCC 14718 / DSM 1338 / JCM 2805 / NCIMB 9133 / AM1) (Methylobacterium extorquens): leuD (Q8RP98)
- Methylorubrum extorquens (strain CM4 / NCIMB 13688) (Methylobacterium extorquens): leuC (B7KRK4), leuD (B7KZ04)
- Methylorubrum extorquens (strain PA1) (Methylobacterium extorquens): leuD (A9VZG4)
- Methylorubrum populi (strain ATCC BAA-705 / NCIMB 13946 / BJ001) (Methylobacterium populi): leuC (B1ZKX6), leuD (B1ZI64)
- Micrococcus luteus (strain ATCC 4698 / DSM 20030 / JCM 1464 / CCM 169 / CCUG 5858 / IAM 1056 / NBRC 3333 / NCIMB 9278 / NCTC 2665 / VKM Ac-2230) (Micrococcus lysodeikticus): leuD (C5CAC9)
- Microcystis aeruginosa (strain NIES-843 / IAM M-2473): leuC (B0JY97)
- Moorella thermoacetica (strain ATCC 39073 / JCM 9320): leuC (Q2RG98), leuD (Q2RG99)
- Mucor circinelloides f. lusitanicus (Mucor racemosus var. lusitanicus): LEUA (P17279)
- Mycobacterium avium (strain 104): leuC (A0QJB7), leuD (A0QJB6)
- Mycobacterium bovis (strain ATCC BAA-935 / AF2122/97): leuC (Q7TXH6), leuD (P65278)
- Mycobacterium bovis (strain BCG / Pasteur 1173P2): leuC (A1KMY2), leuD (A1KMY1)
- Mycobacterium bovis (strain BCG / Tokyo 172 / ATCC 35737 / TMC 1019): leuC (C1AGA3), leuD (C1AGA2)
- Mycobacterium leprae (strain Br4923): leuD (B8ZS11)
- Mycobacterium leprae (strain TN): leuC (O33123), leuD (O33124)
- Mycobacterium marinum (strain ATCC BAA-535 / M): leuC (B2HII1), leuD (B2HII2)
- Mycobacterium sp. (strain JLS): leuC (A3PXR2), leuD (A3PXR3)
- Mycobacterium sp. (strain KMS): leuC (A1UEA8), leuD (A1UEA9)
- Mycobacterium sp. (strain MCS): leuC (Q1BAQ4), leuD (Q1BAQ3)
- Mycobacterium tuberculosis (strain ATCC 25177 / H37Ra): leuC (A5U6Z9), leuD (A5U6Z8)
- Mycobacterium tuberculosis (strain ATCC 25618 / H37Rv): leuC (P9WQF5), leuD (P9WK95)
- Mycobacterium tuberculosis (strain CDC 1551 / Oshkosh): leuC (P9WQF4), leuD (P9WK94)
- Mycobacterium ulcerans (strain Agy99): leuC (A0PPZ6), leuD (A0PPZ7)
- Mycobacteroides abscessus (strain ATCC 19977 / DSM 44196 / CCUG 20993 / CIP 104536 / JCM 13569 / NCTC 13031 / TMC 1543 / L948) (Mycobacterium abscessus): leuC (B1MDQ1), leuD (B1MDQ0)
- Mycolicibacterium gilvum (strain PYR-GCK) (Mycobacterium gilvum (strain PYR-GCK)): leuC (A4TE23), leuD (A4TE22)
- Mycolicibacterium paratuberculosis (strain ATCC BAA-968 / K-10) (Mycobacterium paratuberculosis): leuC (Q73VI7), leuD (Q73VI8)
- Mycolicibacterium smegmatis (strain ATCC 700084 / mc(2)155) (Mycobacterium smegmatis): leuC (Q938C9), leuD (Q938C8)
- Mycolicibacterium vanbaalenii (strain DSM 7251 / JCM 13017 / BCRC 16820 / KCTC 9966 / NRRL B-24157 / PYR-1) (Mycobacterium vanbaalenii): leuC (A1T700), leuD (A1T701)
- Mycosarcoma maydis (Corn smut fungus) (Ustilago maydis): LEU1 (P49601)
- Natronomonas pharaonis (strain ATCC 35678 / DSM 2160 / CIP 103997 / JCM 8858 / NBRC 14720 / NCIMB 2260 / Gabara) (Halobacterium pharaonis): leuC (Q3IRQ4)
- Nautilia profundicola (strain ATCC BAA-1463 / DSM 18972 / AmH): leuC (B9L6Y8), leuD (B9L5K2)
- Neisseria gonorrhoeae: leuD (Q50974)
- Neisseria gonorrhoeae (strain ATCC 700825 / FA 1090): leuC (Q5F8T1), leuD (Q5F8T3)
- Neisseria gonorrhoeae (strain NCCP11945): leuC (B4RM67)
- Neisseria lactamica: leuD (P50181)
- Neisseria meningitidis serogroup A / serotype 4A (strain DSM 15465 / Z2491): leuC (Q9JU82), leuD (Q9JU81)
- Neisseria meningitidis serogroup B (strain ATCC BAA-335 / MC58): leuC (Q9JZI5), leuD (Q9JZI6)
- Neisseria meningitidis serogroup C (strain 053442): leuC (A9LZF7), leuD (A9LZF9)
- Neisseria meningitidis serogroup C / serotype 2a (strain ATCC 700532 / DSM 15464 / FAM18): leuC (A1KU80), leuD (A1KU82)
- Nitratidesulfovibrio vulgaris (strain ATCC 29579 / DSM 644 / CCUG 34227 / NCIMB 8303 / VKM B-1760 / Hildenborough) (Desulfovibrio vulgaris): leuC (Q726X4), leuD (Q726X3)
- Nitratidesulfovibrio vulgaris (strain DP4) (Desulfovibrio vulgaris): leuC (A1VAE7), leuD (A1VAE6)
- Nitratidesulfovibrio vulgaris (strain DSM 19637 / Miyazaki F) (Desulfovibrio vulgaris): leuC (B8DM92)
- Nitratiruptor sp. (strain SB155-2): leuC (A6Q5L6)
- Nitrobacter hamburgensis (strain DSM 10229 / NCIMB 13809 / X14): leuC (Q1QHI4), leuD (Q1QHH8)
- Nitrobacter winogradskyi (strain ATCC 25391 / DSM 10237 / CIP 104748 / NCIMB 11846 / Nb-255): leuC (Q3SNV3), leuD (Q3SNU7)
- Nitrosococcus oceani (strain ATCC 19707 / BCRC 17464 / JCM 30415 / NCIMB 11848 / C-107): leuC (Q3J716), leuD (Q3JCC5)
- Nitrosomonas europaea (strain ATCC 19718 / CIP 103999 / KCTC 2705 / NBRC 14298): leuC (Q82WI9), leuD (Q82WI7)
- Nitrosomonas eutropha (strain DSM 101675 / C91 / Nm57): leuD (Q0AGY1)
- Nocardia farcinica (strain IFM 10152): leuC (Q5YRY0), leuD (Q5YRY1)
- Nocardioides sp. (strain ATCC BAA-499 / JS614): leuC (A1SLW5), leuD (A1SLW4)
- Nostoc punctiforme (strain ATCC 29133 / PCC 73102): leuC (B2J3M9)
- Nostoc sp. (strain PCC 7120 / SAG 25.82 / UTEX 2576): leuC (Q8YX02), leuD (Q8YX03)
- Novosphingobium aromaticivorans (strain ATCC 700278 / DSM 12444 / CCUG 56034 / CIP 105152 / NBRC 16084 / F199): leuC (Q2G958), leuD (Q2G955)
- Oceanobacillus iheyensis (strain DSM 14371 / CIP 107618 / JCM 11309 / KCTC 3954 / HTE831): leuC (Q8EN69), leuD (Q8EN70)
- Oenococcus oeni (strain ATCC BAA-331 / PSU-1): leuC (Q04DA3), leuD (Q04DA2)
- Oleidesulfovibrio alaskensis (strain ATCC BAA-1058 / DSM 17464 / G20) (Desulfovibrio alaskensis): leuC (Q30WD3), leuD (Q30WD2)
- Opitutus terrae (strain DSM 11246 / JCM 15787 / PB90-1): leuC (B1ZUZ1)
- Paenarthrobacter aurescens (strain TC1): leuC (A1R7K0), leuD (A1R7J9)
- Paenibacillus polymyxa (Bacillus polymyxa): leuD (Q9LCR5)
- Paraburkholderia phymatum (strain DSM 17167 / CIP 108236 / LMG 21445 / STM815) (Burkholderia phymatum): leuC (B2JQE1), leuD (B2JQE2)
- Paracidovorax citrulli (strain AAC00-1) (Acidovorax citrulli): leuC (A1TLH6), leuD (A1TLH5)
- Paracoccus denitrificans (strain Pd 1222): leuC (A1B513), leuD (A1B515)
- Parafrankia sp. (strain EAN1pec): leuC (A8L567), leuD (A8L568)
- Paramagnetospirillum magneticum (strain ATCC 700264 / AMB-1) (Magnetospirillum magneticum): leuC (Q2VZV4), leuD (Q2VZV3)
- Parasynechococcus marenigrum (strain WH8102): leuC (Q7U9J4)
- Parvibaculum lavamentivorans (strain DS-1 / DSM 13023 / NCIMB 13966): leuC (A7HT10), leuD (A7HT11)
- Pasteurella multocida (strain Pm70): leuC (Q9CJN7), leuD (Q9CJN8)
- Pectobacterium atrosepticum (strain SCRI 1043 / ATCC BAA-672) (Erwinia carotovora subsp. atroseptica): leuC (Q6D0G6), leuD (Q6D0G5)
- Pectobacterium carotovorum subsp. carotovorum (strain PC1): leuC (C6DEW0), leuD (C6DEW1)
- Pelagibacter ubique (strain HTCC1062): leuC (Q4FP15), leuD (Q4FP16)
- Phenylobacterium zucineum (strain HLK1): leuC (B4RCC2), leuD (B4RCC0)
- Phocaeicola vulgatus (strain ATCC 8482 / DSM 1447 / JCM 5826 / CCUG 4940 / NBRC 14291 / NCTC 11154) (Bacteroides vulgatus): leuC (A6L1V8)
- Photobacterium profundum (strain SS9): leuC (Q6LV26), leuD (Q6LV27)
- Photorhabdus laumondii subsp. laumondii (strain DSM 15139 / CIP 105565 / TT01) (Photorhabdus luminescens subsp. laumondii): leuC (Q7N127), leuD (Q7N126)
- Phycomyces blakesleeanus (strain ATCC 8743b / DSM 1359 / FGSC 10004 / NBRC 33097 / NRRL 1555): leu1 (P18250)
- Picosynechococcus sp. (strain ATCC 27264 / PCC 7002 / PR-6) (Agmenellum quadruplicatum): leuC (B1XLQ6)
- Picrophilus torridus (strain ATCC 700027 / DSM 9790 / JCM 10055 / NBRC 100828 / KAW 2/3): leuC (Q6L0K5)
- Polaromonas naphthalenivorans (strain CJ2): leuC (A1VRR0), leuD (A1VRR1)
- Polaromonas sp. (strain JS666 / ATCC BAA-500): leuC (Q126M9), leuD (Q126M8)
- Polynucleobacter asymbioticus (strain DSM 18221 / CIP 109841 / QLW-P1DMWA-1) (Polynucleobacter necessarius subsp. asymbioticus): leuC (A4SWW8), leuD (A4SWX0)
- Polynucleobacter necessarius subsp. necessarius (strain STIR1): leuC (B1XV55), leuD (B1XV53)
- Prochlorococcus marinus (strain AS9601): leuC (A2BP55)
- Prochlorococcus marinus (strain MIT 9211): leuC (A9BDM7)
- Prochlorococcus marinus (strain MIT 9215): leuC (A8G2R6)
- Prochlorococcus marinus (strain MIT 9301): leuC (A3PAX7)
- Prochlorococcus marinus (strain MIT 9303): leuC (A2CCJ0)
- Prochlorococcus marinus (strain MIT 9312): leuC (Q31CS6)
- Prochlorococcus marinus (strain MIT 9313): leuC (Q7V4U5)
- Prochlorococcus marinus (strain MIT 9515): leuC (A2BUN7)
- Prochlorococcus marinus (strain NATL1A): leuC (A2C088)
- Prochlorococcus marinus (strain NATL2A): leuC (Q46HB8)
- Prochlorococcus marinus (strain SARG / CCMP1375 / SS120): leuC (Q7VDT0)
- Prochlorococcus marinus subsp. pastoris (strain CCMP1986 / NIES-2087 / MED4): leuC (Q7V336)
- Proteus mirabilis (strain HI4320): leuC (B4F196), leuD (B4F197)
- Pseudarthrobacter chlorophenolicus (strain ATCC 700700 / DSM 12829 / CIP 107037 / JCM 12360 / KCTC 9906 / NCIMB 13794 / A6) (Arthrobacter chlorophenolicus): leuC (B8HAC9), leuD (B8HAC8)
- Pseudoalteromonas atlantica (strain T6c / ATCC BAA-1087): leuC (Q15QR2)
- Pseudoalteromonas translucida (strain TAC 125): leuC (Q3IJS4), leuD (Q3IJS5)
- Pseudomonas aeruginosa (strain ATCC 15692 / DSM 22644 / CIP 104116 / JCM 14847 / LMG 12228 / 1C / PRS 101 / PAO1): leuC (Q9HZA3), leuD (Q9HZA4)
- Pseudomonas aeruginosa (strain LESB58): leuC (B7VBP9), leuD (B7VBQ0)
- Pseudomonas aeruginosa (strain UCBPP-PA14): leuC (Q02PT4), leuD (Q02PT3)
- Pseudomonas entomophila (strain DSM 28517 / CCUG 61470 / CECT 7985 / L48): leuC (Q1ICW0), leuD (Q1ICV9)
- Pseudomonas fluorescens (strain ATCC BAA-477 / NRRL B-23932 / Pf-5): leuC (Q4KF08), leuD (Q4KF07)
- Pseudomonas paraeruginosa (strain DSM 24068 / PA7) (Pseudomonas aeruginosa (strain PA7)): leuC (A6V2V3), leuD (A6V2V4)
- Pseudomonas putida (strain ATCC 47054 / DSM 6125 / CFBP 8728 / NCIMB 11950 / KT2440): leuC (Q88LE8), leuD (Q88LE7)
- Pseudomonas putida (strain GB-1): leuC (B0KF81), leuD (B0KF82)
- Pseudomonas putida (strain W619): leuC (B1J530), leuD (B1J531)
- Pseudomonas savastanoi pv. phaseolicola (strain 1448A / Race 6) (Pseudomonas syringae pv. phaseolicola (strain 1448A / Race 6)): leuC (Q48K99), leuD (Q48K98)
- Pseudomonas syringae pv. syringae (strain B728a): leuC (Q4ZUZ6), leuD (Q4ZUZ5)
- Pseudomonas syringae pv. tomato (strain ATCC BAA-871 / DC3000): leuC (Q884C2), leuD (Q884C1)
- Psychrobacter arcticus (strain DSM 17307 / VKM B-2377 / 273-4): leuC (Q4FRU7), leuD (Q4FRU8)
- Psychrobacter cryohalolentis (strain ATCC BAA-1226 / DSM 17306 / VKM B-2378 / K5): leuC (Q1QAF2), leuD (Q1QAF3)
- Psychrobacter sp. (strain PRwf-1): leuC (A5WGT5), leuD (A5WGT4)
- Psychromonas ingrahamii (strain DSM 17664 / CCUG 51855 / 37): leuC (A1SVE7), leuD (A1SVE8)
- Pyrobaculum aerophilum (strain ATCC 51768 / DSM 7523 / JCM 9630 / CIP 104966 / NBRC 100827 / IM2): leuC (Q8ZW41), leuD (Q8ZW36)
- Pyrobaculum arsenaticum (strain DSM 13514 / JCM 11321 / PZ6): leuC (A4WMI6)
- Pyrobaculum calidifontis (strain DSM 21063 / JCM 11548 / VA1): leuC (A3MWJ4), leuD (A3MWK3)
- Pyrobaculum islandicum (strain DSM 4184 / JCM 9189 / GEO3): leuC (A1RVH3), leuD (A1RVI0)
- Pyrobaculum neutrophilum (strain DSM 2338 / JCM 9278 / NBRC 100436 / V24Sta) (Thermoproteus neutrophilus): leuC (B1YD98), leuD (B1YDA5)
- Pyrococcus abyssi (strain GE5 / Orsay): leuC1 (Q9UZ07), leuC2 (Q9V1J0), leuD1 (Q9UZ06), leuD2 (Q9V1I9)
- Pyrococcus furiosus (strain ATCC 43587 / DSM 3638 / JCM 8422 / Vc1): leuC1 (Q8U2A1), leuC2 (Q8U0C0), leuD1 (Q8U2A0), leuD2 (Q8U0B9)
- Pyrococcus horikoshii (strain ATCC 700860 / DSM 12428 / JCM 9974 / NBRC 100139 / OT-3): leuC (O59391), leuD (O59393)
- Ralstonia nicotianae (strain ATCC BAA-1114 / GMI1000) (Ralstonia solanacearum): leuC (Q8XXX3), leuD (Q8XXX4)
- Rhizobium etli (strain ATCC 51251 / DSM 11541 / JCM 21823 / NBRC 15573 / CFN 42): leuC (Q2K376), leuD (Q2K2V2)
- Rhizobium etli (strain CIAT 652): leuC (B3PR22), leuD (B3PS18)
- Rhizobium johnstonii (strain DSM 114642 / LMG 32736 / 3841) (Rhizobium leguminosarum bv. viciae): leuC (Q1MAJ9), leuD (Q1MA52)
- Rhizobium leguminosarum bv. trifolii (strain WSM2304): leuC (B5ZTI5), leuD (B5ZV14)
- Rhizobium meliloti (strain 1021) (Ensifer meliloti) (Sinorhizobium meliloti): leuC (Q92L76), leuD (Q92LA1)
- Rhizobium rhizogenes (strain K84 / ATCC BAA-868) (Agrobacterium radiobacter): leuC (B9JCN5), leuD (B9JET5)
- Rhizomucor pusillus: LEUA (P55251)
- Rhizopus niveus: LEU1 (P55811)
- Rhodococcus erythropolis (strain PR4 / NBRC 100887): leuD (C0ZXN2)
- Rhodopirellula baltica (strain DSM 10527 / NCIMB 13988 / SH1): leuC (Q7UIA7), leuD (Q7UIA6)
- Rhodopseudomonas palustris (strain ATCC BAA-98 / CGA009): leuC (Q6ND69), leuD (Q6ND74)
- Rhodopseudomonas palustris (strain BisA53): leuC (Q07UU3), leuD (Q07UT6)
- Rhodopseudomonas palustris (strain BisB18): leuC (Q21CT4), leuD (Q21CT1)
- Rhodopseudomonas palustris (strain BisB5): leuC (Q13DU7), leuD (Q13DV3)
- Rhodopseudomonas palustris (strain HaA2): leuC (Q2J3A1), leuD (Q2J3A7)
- Rhodopseudomonas palustris (strain TIE-1): leuC (B3Q851), leuD (B3Q845)
- Rhodospirillum centenum (strain ATCC 51521 / SW): leuD (B6IYC9)
- Rhodospirillum rubrum (strain ATCC 11170 / ATH 1.1.1 / DSM 467 / LMG 4362 / NCIMB 8255 / S1): leuC (Q2RV55), leuD (Q2RV54)
- Rippkaea orientalis (strain PCC 8801 / RF-1) (Cyanothece sp. (strain PCC 8801)): leuC (B7K213)
- Roseiflexus castenholzii (strain DSM 13941 / HLO8): leuC (A7NJH2), leuD (A7NJH1)
- Roseiflexus sp. (strain RS-1): leuC (A5UUP5), leuD (A5UUP4)
- Roseobacter denitrificans (strain ATCC 33942 / OCh 114) (Erythrobacter sp. (strain OCh 114)) (Roseobacter denitrificans): leuC (Q16CH7), leuD (Q16DI8)
- Rubrobacter xylanophilus (strain DSM 9941 / JCM 11954 / NBRC 16129 / PRD-1): leuC1 (Q1AZC4), leuC2 (Q1AVC5), leuD (Q1AZC3)
- Ruegeria pomeroyi (strain ATCC 700808 / DSM 15171 / DSS-3) (Silicibacter pomeroyi): leuC (Q5LX06), leuD (Q5LX07)
- Ruegeria sp. (strain TM1040) (Silicibacter sp.): leuC (Q1GDM6), leuD (Q1GDM5)
- Ruminiclostridium cellulolyticum (strain ATCC 35319 / DSM 5812 / JCM 6584 / H10) (Clostridium cellulolyticum): leuD (B8I4G1)
- Ruthia magnifica subsp. Calyptogena magnifica: leuC (A1AW36), leuD (A1AW35)
- Saccharolobus islandicus (strain L.S.2.15 / Lassen #1) (Sulfolobus islandicus): leuD (C3MKR6)
- Saccharolobus islandicus (strain M.14.25 / Kamchatka #1) (Sulfolobus islandicus): leuD (C3MUB4)
- Saccharolobus islandicus (strain M.16.27) (Sulfolobus islandicus): leuD (C3N1A2)
- Saccharolobus islandicus (strain M.16.4 / Kamchatka #3) (Sulfolobus islandicus): leuD (C4KKU5)
- Saccharolobus islandicus (strain Y.G.57.14 / Yellowstone #1) (Sulfolobus islandicus): leuD (C3N992)
- Saccharolobus islandicus (strain Y.N.15.51 / Yellowstone #2) (Sulfolobus islandicus): leuD (C3NMW1)
- Saccharolobus solfataricus (strain ATCC 35092 / DSM 1617 / JCM 11322 / P2) (Sulfolobus solfataricus): leuC (Q97VY2), leuD (Q97VY3)
- Saccharomyces cerevisiae (strain ATCC 204508 / S288c) (Baker's yeast): LEU1 (P07264)
- Saccharophagus degradans (strain 2-40 / ATCC 43961 / DSM 17024): leuC (Q21IY3), leuD (Q21IY4)
- Saccharopolyspora erythraea (strain ATCC 11635 / DSM 40517 / JCM 4748 / NBRC 13426 / NCIMB 8594 / NRRL 2338): leuC (A4FMP2), leuD (A4FMP1)
- Salinibacter ruber (strain DSM 13855 / M31): leuC (Q2S0M6)
- Salinispora arenicola (strain CNS-205): leuC (A8M5I3), leuD (A8M5I4)
- Salinispora tropica (strain ATCC BAA-916 / DSM 44818 / JCM 13857 / NBRC 105044 / CNB-440): leuC (A4X4C8), leuD (A4X4C9)
- Salmonella agona (strain SL483): leuC (B5F7U7)
- Salmonella arizonae (strain ATCC BAA-731 / CDC346-86 / RSK2980): leuC (A9MQE0), leuD (A9MQE1)
- Salmonella choleraesuis (strain SC-B67): leuC1 (Q57TE8), leuC2 (Q57SN1), leuD1 (Q57TE9), leuD2 (Q57SN0)
- Salmonella paratyphi A (strain AKU_12601): leuC (B5BLB3), leuD (B5BLB2)
- Salmonella paratyphi A (strain ATCC 9150 / SARB42): leuC (Q5PDG3), leuD (Q5PDG4)
- Salmonella schwarzengrund (strain CVM19633): leuC (B4TWV9), leuD (B4TWV8)
- Salmonella typhi: leuC (Q8Z9I2), leuD (Q8Z9I3)
- Salmonella typhimurium (strain LT2 / SGSC1412 / ATCC 700720): leuC1 (P15717), leuC2 (Q8ZRJ0), leuD1 (P04787), leuD2 (Q8ZRI9)
- Schizosaccharomyces pombe (strain 972 / ATCC 24843) (Fission yeast): leu2 (O14289)
- Serratia proteamaculans (strain 568): leuC (A8G9Q9), leuD (A8G9Q8)
- Shewanella amazonensis (strain ATCC BAA-1098 / SB2B): leuC (A1S2E2), leuD (A1S2E3)
- Shewanella baltica (strain OS155 / ATCC BAA-1091): leuC (A3CZK7), leuD (A3CZK8)
- Shewanella baltica (strain OS185): leuC (A6WIB7), leuD (A6WIB8)
- Shewanella baltica (strain OS195): leuC (A9KY15), leuD (A9KY16)
- Shewanella baltica (strain OS223): leuC (B8E4K6), leuD (B8E4K7)
- Shewanella denitrificans (strain OS217 / ATCC BAA-1090 / DSM 15013): leuD (Q12SE4)
- Shewanella frigidimarina (strain NCIMB 400): leuC (Q07WH1), leuD (Q07WH2)
- Shewanella halifaxensis (strain HAW-EB4): leuC (B0TQM2), leuD (B0TQM3)
- Shewanella loihica (strain ATCC BAA-1088 / PV-4): leuC (A3QIN8), leuD (A3QIN7)
- Shewanella oneidensis (strain ATCC 700550 / JCM 31522 / CIP 106686 / LMG 19005 / NCIMB 14063 / MR-1): leuC (Q8E9N4), leuD (Q8E9N5)
- Shewanella pealeana (strain ATCC 700345 / ANG-SQ1): leuC (A8H999), leuD (A8H998)
- Shewanella piezotolerans (strain WP3 / JCM 13877): leuC (B8CM41), leuD (B8CM42)
- Shewanella putrefaciens (strain CN-32 / ATCC BAA-453): leuC (A4Y2M2), leuD (A4Y2M3)
- Shewanella sediminis (strain HAW-EB3): leuC (A8FQ85), leuD (A8FQ86)
- Shewanella sp. (strain ANA-3): leuC (A0L1Q8), leuD (A0L1Q7)
- Shewanella sp. (strain MR-4): leuC (Q0HE67), leuD (Q0HE68)
- Shewanella sp. (strain MR-7): leuC (Q0HZT2), leuD (Q0HZT1)
- Shewanella sp. (strain W3-18-1): leuC (A1REY2), leuD (A1REY3)
- Shewanella woodyi (strain ATCC 51908 / MS32): leuC (B1KKZ2), leuD (B1KKZ1)
- Shigella boydii serotype 18 (strain CDC 3083-94 / BS512): leuC (B2U279), leuD (B2U278)
- Shigella boydii serotype 4 (strain Sb227): leuC (Q326G3), leuD (Q326G4)
- Shigella dysenteriae serotype 1 (strain Sd197): leuC (Q32K22), leuD (Q32K23)
- Shigella flexneri: leuC (Q821C2), leuD (P59714)
- Shigella flexneri serotype 5b (strain 8401): leuC (Q0T8C6), leuD (Q0T8C7)
- Shigella sonnei (strain Ss046): leuC (Q3Z5T8), leuD (Q3Z5T9)
- Shouchella clausii (strain KSM-K16) (Alkalihalobacillus clausii): leuC (Q5WEN5), leuD (Q5WEN6)
- Sinorhizobium fredii (strain NBRC 101917 / NGR234): leuC (C3M9V0), leuD (C3M9W6)
- Sinorhizobium medicae (strain WSM419) (Ensifer medicae): leuC (A6UE05), leuD (A6UDX5)
- Sodalis glossinidius (strain morsitans): leuC (Q2NVW5), leuD (Q2NVW6)
- Solibacter usitatus (strain Ellin6076): leuC (Q01Z81), leuD (Q01Z80)
- Sorangium cellulosum (strain So ce56) (Polyangium cellulosum (strain So ce56)): leuC (A9GL99)
- Sphingopyxis alaskensis (strain DSM 13593 / LMG 18877 / RB2256) (Sphingomonas alaskensis): leuC (Q1GR84), leuD (Q1GR82)
- Staphylococcus aureus (strain COL): leuC (Q5HEE2), leuD (Q5HEE1)
- Staphylococcus aureus (strain JH1): leuC (A6U3E4), leuD (A6U3E5)
- Staphylococcus aureus (strain JH9): leuC (A5IUK5), leuD (A5IUK6)
- Staphylococcus aureus (strain MRSA252): leuC (Q6GF14), leuD (Q6GF13)
- Staphylococcus aureus (strain MSSA476): leuC (Q6G7P9), leuD (Q6G7P8)
- Staphylococcus aureus (strain MW2): leuC (P58947), leuD (Q8NVI9)
- Staphylococcus aureus (strain Mu3 / ATCC 700698): leuC (A7X4N3), leuD (A7X4N4)
- Staphylococcus aureus (strain Mu50 / ATCC 700699): leuC (P63435), leuD (P65279)
- Staphylococcus aureus (strain N315): leuC (P63436), leuD (P65280)
- Staphylococcus aureus (strain NCTC 8325 / PS 47): leuC (Q2FWK1), leuD (Q2FWK0)
- Staphylococcus aureus (strain Newman): leuC (A6QIQ5), leuD (A6QIQ6)
- Staphylococcus aureus (strain USA300 / TCH1516): leuC (A8Z4W2), leuD (A8Z4W3)
- Staphylococcus aureus (strain USA300): leuC (Q2FF65), leuD (Q2FF64)
- Staphylococcus aureus (strain bovine RF122 / ET3-1): leuC (Q2YUF0), leuD (Q2YUE9)
- Staphylococcus carnosus (strain TM300): leuC (B9DMJ8)
- Staphylococcus epidermidis (strain ATCC 12228 / FDA PCI 1200): leuC (Q8CNL1)
- Staphylococcus epidermidis (strain ATCC 35984 / DSM 28319 / BCRC 17069 / CCUG 31568 / BM 3577 / RP62A): leuC (Q5HMF7), leuD (Q5HMF6)
- Staphylococcus haemolyticus (strain JCSC1435): leuC (Q4L7U2), leuD (Q4L7U3)
- Staphylococcus saprophyticus subsp. saprophyticus (strain ATCC 15305 / DSM 20229 / NCIMB 8711 / NCTC 7292 / S-41): leuC (Q49Z14), leuD (Q49Z15)
- Streptococcus gordonii: leuC (Q9AIM3), leuD (Q9AIM2)
- Streptococcus gordonii (strain Challis / ATCC 35105 / BCRC 15272 / CH1 / DL1 / V288): leuC (A8AWP5), leuD (A8AWP6)
- Streptococcus mutans serotype c (strain ATCC 700610 / UA159): leuC (Q8DTG4), leuD (Q8DTG5)
- Streptococcus pneumoniae serotype 4 (strain ATCC BAA-334 / TIGR4): leuD (Q97QF9)
- Streptococcus sanguinis (strain SK36): leuC (A3CMJ2), leuD (A3CMJ3)
- Streptococcus suis (strain 05ZYH33): leuD (A4VXS3)
- Streptococcus suis (strain 98HAH33): leuD (A4W420)
- Streptococcus thermophilus (strain ATCC BAA-250 / LMG 18311): leuC (Q5M406), leuD (Q5M407)
- Streptococcus thermophilus (strain ATCC BAA-491 / LMD-9): leuC (Q03KB3), leuD (Q03KB4)
- Streptococcus thermophilus (strain CNRZ 1066): leuC (Q5LZF4), leuD (Q5LZF5)
- Streptomyces avermitilis (strain ATCC 31267 / DSM 46492 / JCM 5070 / NBRC 14893 / NCIMB 12804 / NRRL 8165 / MA-4680): leuC (Q82JR8), leuD (Q82JR9)
- Streptomyces coelicolor (strain ATCC BAA-471 / A3(2) / M145): leuC (O86534), leuD (O86535)
- Streptomyces griseus subsp. griseus (strain JCM 4626 / CBS 651.72 / NBRC 13350 / KCC S-0626 / ISP 5235): leuC (B1VZ03), leuD (B1VZ02)
- Stutzerimonas stutzeri (strain A1501) (Pseudomonas stutzeri): leuC (A4VKE7), leuD (A4VKE8)
- Sulfolobus acidocaldarius (strain ATCC 33909 / DSM 639 / JCM 8929 / NBRC 15157 / NCIMB 11770): leuC (Q4JC09), leuD (Q4JC10)
- Sulfurihydrogenibium sp. (strain YO3AOP1): leuC (B2V844)
- Sulfurimonas denitrificans (strain ATCC 33889 / DSM 1251) (Thiomicrospira denitrificans (strain ATCC 33889 / DSM 1251)): leuC (Q30NZ0), leuD (Q30RK1)
- Sulfurisphaera tokodaii (strain DSM 16993 / JCM 10545 / NBRC 100140 / 7) (Sulfolobus tokodaii): leuC (Q974R0), leuD (Q974Q9)
- Sulfurovum sp. (strain NBC37-1): leuC (A6Q6J8)
- Symbiobacterium thermophilum (strain DSM 24528 / JCM 14929 / IAM 14863 / T): leuC (Q67MJ2), leuD (Q67MJ3)
- Synechococcus elongatus (strain ATCC 33912 / PCC 7942 / FACHB-805) (Anacystis nidulans R2): leuC (Q31LZ1)
- Synechococcus sp. (strain ATCC 27144 / PCC 6301 / SAUG 1402/1) (Anacystis nidulans): leuC (Q5MZY3)
- Synechococcus sp. (strain CC9311): leuC (Q0IDD5)
- Synechococcus sp. (strain CC9605): leuC (Q3AN00)
- Synechococcus sp. (strain CC9902): leuC (Q3AW21)
- Synechococcus sp. (strain JA-2-3B'a(2-13)) (Cyanobacteria bacterium Yellowstone B-Prime): leuC (Q2JPG2)
- Synechococcus sp. (strain JA-3-3Ab) (Cyanobacteria bacterium Yellowstone A-Prime): leuC (Q2JQU3)
- Synechococcus sp. (strain RCC307): leuC (A5GWH5)
- Synechococcus sp. (strain WH7803): leuC (A5GIG7)
- Synechocystis sp. (strain ATCC 27184 / PCC 6803 / Kazusa): leuC (P54384), leuD (P74207)
- Syntrophus aciditrophicus (strain SB): leuC (Q2LWJ2), leuD (Q2LWJ1)
- Teredinibacter turnerae (strain ATCC 39867 / T7901): leuC (C5BL66), leuD (C5BL65)
- Thermoanaerobacter pseudethanolicus (strain ATCC 33223 / 39E) (Clostridium thermohydrosulfuricum): leuC (B0KAH5)
- Thermoanaerobacter sp. (strain X514): leuC (B0K0Y2)
- Thermobifida fusca (strain YX): leuC (Q47SA3), leuD (Q47SA2)
- Thermococcus kodakarensis (strain ATCC BAA-918 / JCM 12380 / KOD1) (Pyrococcus kodakaraensis (strain KOD1)): leuC (Q5JFV6), leuD (Q5JFV7)
- Thermodesulfovibrio yellowstonii (strain ATCC 51303 / DSM 11347 / YP87): leuC (B5YKE0), leuD (B5YHE5)
- Thermosynechococcus vestitus (strain NIES-2133 / IAM M-273 / BP-1): leuC (Q8DKF0)
- Thermotoga maritima (strain ATCC 43589 / DSM 3109 / JCM 10099 / NBRC 100826 / MSB8): leuC1 (Q9WYC7), leuC2 (Q9WZ24), leuD1 (Q9WYC8), leuD2 (Q9WZ25)
- Thermus thermophilus (strain ATCC 27634 / DSM 579 / HB8): leuC (Q9ZND5), leuD (Q9ZND4)
- Thermus thermophilus (strain ATCC BAA-163 / DSM 7039 / HB27): leuC (Q72JB3), leuD (Q72JB2)
- Thioalkalivibrio sulfidiphilus (strain HL-EbGR7): leuC (B8GQD6), leuD (B8GQD7)
- Thiobacillus denitrificans (strain ATCC 25259 / T1): leuC (Q3SHL1), leuD (Q3SHL2)
- Tolumonas auensis (strain DSM 9187 / NBRC 110442 / TA 4): leuC (C4LAV5), leuD (C4LAV4)
- Trichormus variabilis (strain ATCC 29413 / PCC 7937) (Anabaena variabilis): leuC (Q3M614)
- Variovorax paradoxus (strain S110): leuC (C5CSH5), leuD (C5CSH4)
- Vesicomyosocius okutanii subsp. Calyptogena okutanii (strain HA): leuC (A5CX27), leuD (A5CX59)
- Vibrio atlanticus (strain LGP32) (Vibrio splendidus (strain Mel32)): leuD (B7VIE9)
- Vibrio campbellii (strain ATCC BAA-1116): leuC (A7MWC3), leuD (A7MWB9)
- Vibrio cholerae serotype O1 (strain ATCC 39315 / El Tor Inaba N16961): leuC (Q9KP81), leuD (Q9KP80)
- Vibrio cholerae serotype O1 (strain ATCC 39541 / Classical Ogawa 395 / O395): leuC (A5F5E2), leuD (A5F5E3)
- Vibrio cholerae serotype O1 (strain M66-2): leuC (C3LR34), leuD (C3LR35)
- Vibrio parahaemolyticus serotype O3:K6 (strain RIMD 2210633): leuC (Q87SS9), leuD (Q87ST0)
- Vibrio vulnificus (strain CMCP6): leuC (Q8DED9), leuD (Q8DED8)
- Vibrio vulnificus (strain YJ016): leuC (Q7MP79), leuD (Q7MP80)
- Wolinella succinogenes (strain ATCC 29543 / DSM 1740 / CCUG 13145 / JCM 31913 / LMG 7466 / NCTC 11488 / FDC 602W) (Vibrio succinogenes): leuC (Q7M9Z9), leuD (Q7M887)
- Xanthobacter versatilis: leuD (A7IEJ1)
- Xanthomonas campestris pv. campestris (strain 8004): leuC (Q4UYG5), leuD (Q4UYG4)
- Xanthomonas campestris pv. campestris (strain ATCC 33913 / DSM 3586 / NCPPB 528 / LMG 568 / P 25): leuC (P58949), leuD (Q8P5K9)
- Xanthomonas citri pv. citri (strain 306): leuC (P58948), leuD (Q8PH04)
- Xanthomonas euvesicatoria pv. vesicatoria (strain 85-10) (Xanthomonas campestris pv. vesicatoria): leuC (Q3BPJ6), leuD (Q3BPJ7)
- Xanthomonas oryzae pv. oryzae (strain KACC10331 / KXO85): leuC (Q5H4D1), leuD (Q5H4D0)
- Xanthomonas oryzae pv. oryzae (strain MAFF 311018): leuC (Q2P765), leuD (Q2P764)
- Xanthomonas oryzae pv. oryzae (strain PXO99A): leuC (B2SNH4), leuD (B2SNH3)
- Xylella fastidiosa (strain 9a5c): leuC (Q9PAX0), leuD (Q9PAX1)
- Xylella fastidiosa (strain M12): leuC (B0U3M6), leuD (B0U3M5)
- Xylella fastidiosa (strain M23): leuC (B2I6I6), leuD (B2I6I5)
- Xylella fastidiosa (strain Temecula1 / ATCC 700964): leuC (Q87BP9), leuD (Q87BQ0)
- Yersinia enterocolitica serotype O:8 / biotype 1B (strain NCTC 13174 / 8081): leuC (A1JJH5)
- Yersinia pestis: leuC (Q8ZIH0), leuD (Q8ZIH1)
- Yersinia pestis (strain Pestoides F): leuC (A4TQA4), leuD (A4TQA5)
- Yersinia pestis bv. Antiqua (strain Angola): leuC (A9R144), leuD (A9R145)
- Yersinia pestis bv. Antiqua (strain Antiqua): leuC (Q1C1Z4), leuD (Q1C1Z3)
- Yersinia pestis bv. Antiqua (strain Nepal516): leuC (Q1CMP7), leuD (Q1CMP8)
- Yersinia pseudotuberculosis serotype I (strain IP32953): leuC (Q66EM3), leuD (Q66EM4)
- Yersinia pseudotuberculosis serotype IB (strain PB1/+): leuC (B2K4C7), leuD (B2K4C6)
- Yersinia pseudotuberculosis serotype O:1b (strain IP 31758): leuC (A7FM86), leuD (A7FM87)
- Yersinia pseudotuberculosis serotype O:3 (strain YPIII): leuC (B1JKA0), leuD (B1JKA1)
- Zymomonas mobilis subsp. mobilis (strain ATCC 31821 / ZM4 / CP4): leuC (Q5NRC5), leuD (Q5NRC4)
